A KEGG organism pathway
Organism: Homo sapiens (human) (Eukaryotes > Animals > Mammals > Primates)

## Interactions and regulation
Key: -> activation, -| inhibition, => induced expression, =| repressed expression, --- binding, -+- dissociation, ..> indirect effect, -/- lost interaction, ... state change.
VAMP2 --- STX4
AVP -> AVPR2
AVPR2 -> GNAS
GNAS -> ADCY3/ADCY6/ADCY9
ADCY3/ADCY6/ADCY9 -> 3',5'-Cyclic AMP
3',5'-Cyclic AMP -> PRKACA group (PRKACA, PRKACB, PRKACG, PRKX)
PRKACA group -> ARHGDIA/ARHGDIB/ARHGDIG; CREB3 group (CREB3, CREB1, CREB3L4, CREB3L2, CREB3L3, CREB3L1, CREB5)
PRKACA group -> AQP2 (phosphorylation)
CREB3 group => AQP2

## Genes
CREB3 (10488): cAMP responsive element binding protein 3 [K09048]
DCTN2 (10540): dynactin subunit 2 [K10424]
DCTN6 (10671): dynactin subunit 6 [K10428]
ADCY3 (109): adenylate cyclase 3 [K08043; EC 4.6.1.1]
ADCY6 (112): adenylate cyclase 6 [K08046; EC 4.6.1.1]
ADCY9 (115): adenylate cyclase 9 [K08049; EC 4.6.1.1]
CREB1 (1385): cAMP responsive element binding protein 1 [K05870]
DYNLL2 (140735): dynein light chain LC8-type 2 [K10418]
CREB3L4 (148327): cAMP responsive element binding protein 3 like 4 [K09048]
DCTN1 (1639): dynactin subunit 1 [K04648]
DYNC1H1 (1778): dynein cytoplasmic 1 heavy chain 1 [K10413]
DYNC1I1 (1780): dynein cytoplasmic 1 intermediate chain 1 [K10415]
DYNC1I2 (1781): dynein cytoplasmic 1 intermediate chain 2 [K10415]
DYNC1LI2 (1783): dynein cytoplasmic 1 light intermediate chain 2 [K10416]
GNAS (2778): GNAS complex locus [K04632]
AQP2 (359): aquaporin 2 [K09865]
AQP3 (360): aquaporin 3 (Gill blood group) [K09876]
AQP4 (361): aquaporin 4 [K09866]
ARHGDIA (396): Rho GDP dissociation inhibitor alpha [K12462]
ARHGDIB (397): Rho GDP dissociation inhibitor beta [K12462]
ARHGDIG (398): Rho GDP dissociation inhibitor gamma [K12462]
NSF (4905): N-ethylmaleimide sensitive factor, vesicle fusing ATPase [K06027; EC 3.6.4.6]
DYNC1LI1 (51143): dynein cytoplasmic 1 light intermediate chain 1 [K10416]
DCTN4 (51164): dynactin subunit 4 [K10426]
DYNC2LI1 (51626): dynein cytoplasmic 2 light intermediate chain 1 [K10417]
AVP (551): arginine vasopressin [K05242]
AVPR2 (554): arginine vasopressin receptor 2 [K04228]
PRKACA (5566): protein kinase cAMP-activated catalytic subunit alpha [K04345; EC 2.7.11.11]
PRKACB (5567): protein kinase cAMP-activated catalytic subunit beta [K04345; EC 2.7.11.11]
PRKACG (5568): protein kinase cAMP-activated catalytic subunit gamma [K04345; EC 2.7.11.11]
RAB5A (5868): RAB5A, member RAS oncogene family [K07887]
RAB5B (5869): RAB5B, member RAS oncogene family [K07888]
RAB5C (5878): RAB5C, member RAS oncogene family [K07889]
CREB3L2 (64764): cAMP responsive element binding protein 3 like 2 [K09048]
STX4 (6810): syntaxin 4 [K13502]
VAMP2 (6844): vesicle associated membrane protein 2 [K13504]
DYNC2H1 (79659): dynein cytoplasmic 2 heavy chain 1 [K10414]
DCTN5 (84516): dynactin subunit 5 [K10427]
CREB3L3 (84699): cAMP responsive element binding protein 3 like 3 [K09048]
DYNLL1 (8655): dynein light chain LC8-type 1 [K10418]
RAB11A (8766): RAB11A, member RAS oncogene family [K07904]
CREB3L1 (90993): cAMP responsive element binding protein 3 like 1 [K09048]
RAB11B (9230): RAB11B, member RAS oncogene family [K07905]
CREB5 (9586): cAMP responsive element binding protein 5 [K09047]

## Compounds on the reference map, across all species
H2O; 3',5'-Cyclic AMP

Name of this pathway: Vasopressin-regulated water reabsorption - Homo sapiens (human)
KEGG pathway hsa04962
Class: Organismal Systems > Excretory system

In the kidney, the antidiuretic hormone vasopressin (AVP) is a critical regulator of water homeostasis by controlling the water movement from lumen to the interstitium for water reabsorption and adjusting the urinary water excretion. In normal physiology, AVP is secreted into the circulation by the posterior pituitary gland, in response to an increase in serum osmolality or a decrease in effective circulating volume. When reaching the kidney, AVP binds to V2 receptors on the basolateral surface of the collecting duct epithelium, triggering a G-protein-linked signaling cascade, which leads to water channel aquaporin-2 (AQP2) vesicle insertion into the apical plasma membrane. This results in higher water permeability in the collecting duct and, driven by an osmotic gradient, pro-urinary water then passes the membrane through AQP2 and leaves the cell on the basolateral side via AQP3 and AQP4 water channels, which are constitutively expressed on the basolateral side of these cells. When isotonicity is restored, reduced blood AVP levels results in AQP2 internalization, leaving the apical membrane watertight again.

## Network elements
AVP-V2R-PKA signaling pathway (N00915): AVP -> AVPR2 -> GNAS -> ADCY3/6/9 -> cAMP -> PKA -> AQP2

## Drugs
Vasopressin (JP18/USP); Desmopressin (INN); Lypressin (USAN/INN); Tolvaptan (JP18/USAN/INN); Conivaptan hydrochloride (JAN/USAN); Mozavaptane hydrochloride (JAN); Desmopressin acetate (USP); Argipressin tannate (USAN); Lixivaptan (USAN/INN); Terlipressin (USAN/INN); Ornipressin (INN); Conivaptan (INN); Terlipressin acetate (JAN); Vasopressin tannate (JAN); Tolvaptan sodium phosphate (JAN)

## Related pathways
Endocytosis; Tight junction

## References
Boone M and Deen PM. Physiology and pathophysiology of the vasopressin-regulated renal water reabsorption. Pflugers Arch 456:1005-24 (2008) doi:10.1007/s00424-008-0498-1
Takata K et al. Localization and trafficking of aquaporin 2 in the kidney. Histochem Cell Biol 130:197-209 (2008) doi:10.1007/s00418-008-0457-0
Nielsen S et al. Physiology and pathophysiology of renal aquaporins. J Am Soc Nephrol 10:647-63 (1999)
Marples D et al. Long-term regulation of aquaporins in the kidney. Am J Physiol 276:F331-9 (1999) doi:10.1152/ajprenal.1999.276.3.F331
Ward DT et al. Modulation of vasopressin-elicited water transport by trafficking of aquaporin2-containing vesicles. Annu Rev Physiol 61:683-97 (1999) doi:10.1146/annurev.physiol.61.1.683
Fenton RA and Moeller HB. Recent discoveries in vasopressin-regulated aquaporin-2 trafficking. Prog Brain Res 170:571-9 (2008) doi:10.1016/S0079-6123(08)00444-5
Nielsen S et al. Aquaporins in the kidney: from molecules to medicine. Physiol Rev 82:205-44 (2002) doi:10.1152/physrev.00024.2001
Deen PM et al. Routing of the aquaporin-2 water channel in health and disease. Eur J Cell Biol 79:523-30 (2000) doi:10.1078/0171-9335-00075
Bonilla-Felix M. Development of water transport in the collecting duct. Am J Physiol Renal Physiol 287:F1093-101 (2004) doi:10.1152/ajprenal.00119.2004
Uawithya P et al. Transcriptional profiling of native inner medullary collecting duct cells from rat kidney. Physiol Genomics 32:229-53 (2008) doi:10.1152/physiolgenomics.00201.2007
Nguyen MK et al. Molecular pathogenesis of nephrogenic diabetes insipidus. Clin Exp Nephrol 7:9-17 (2003) doi:10.1007/s101570300001
